IRF1: pathway-derived functional interactions
Reactome functional interaction network. Organism: Homo sapiens.

- IRF1 acts on [activation, expression control, inhibition] STAT1.
- IRF1 acts on [expression control] ABL1, APOE, BCR, C3, CD7, DKK3, FABP3, FANK1, IFI6, ISG15, LYL1, MAPK1, MED15, NR0B2, NUP214, PPP1R13L, PRAME, PRMT1, PSMB8, PSMB9, TAP1, UBE2L3, ZC3HAV1, ZNF280A, ZNF280B, ZNF595, ZNF718.
- IRF1 acts on and is inhibited (-) by [activation, inhibition] IRF2, PIAS4.
- IRF1 inhibits (-) [inhibition] PTGES3, TERT.
- IRF1 is acted on by [expression control] NFKB1, STAT2, STAT3, STAT4, STAT6.
- IRF1 is functionally linked, without direction, to [same complex] IFNG.
- IRF1 is functionally linked, without direction, to [same reaction] CDKN1B.